Reaction: (R)-carnitine [side 1] + O-dodecanoyl-R-carnitine [side 2] = (R)-carnitine [side 2] + O-dodecanoyl-R-carnitine [side 1]
Mass and charge balanced. Transport between compartments.
Compounds:
- (R)-carnitine (MNXM1105737; chebi:16347), C7H15NO3, charge 0, SMILES C[N+](C)(C)C[C@H](O)CC(=O)[O-]
- O-dodecanoyl-R-carnitine (MNXM731397; chebi:77086), C19H37NO4, charge 0, SMILES CCCCCCCCCCCC(=O)O[C@H](CC(=O)[O-])C[N+](C)(C)C

The same reaction in each source database:
- BiGG: L-Carnitine [mitochondrion] + Dodecanoylcarnitine [cytosol] = L-Carnitine [cytosol] + Dodecanoylcarnitine [mitochondrion]

Names: HMR 2603

Source identifiers: BiGG HMR_2603
MetaNetX MNXR158542
